ASPA (aspartoacylase)
Signalling relations curated in SPIKE. Organism: Homo sapiens.

- Interacts with: ASPA (Y2H) [PMID 16189514]; ASPA (Y2H) [PMID 16189514]